YCL020W (SGD:S000000525)
Organism: Saccharomyces cerevisiae S288C
Type: Gene Ontology causal activity model

Annotated activities:
- YCL020W has RNA binding [PMID 9582191]
- YCL020W acts in retrotransposition [PMID 9582191]
Other statements:
- YCL020W (located in retrotransposon nucleocapsid) [PMID 9582191]